iCstr1115FB23 (BioModels MODEL2304270002): Fatty acid biosynthesis
Organism: Corynebacterium striatum
2 reactions and 3 genes.

reaction | equation | compartment | EC | gene rule | PMID
Acetyl-CoA carboxylase | Acetyl-CoA + ATP + Bicarbonate → ADP + H+ + Malonyl CoA + Phosphate | default | 6.4.1.2 | I6I72_RS04030 [I6I72_04030] or I6I72_RS03790 [I6I72_03790] | -
Fatty acid  CoA ligase  hexadecanoate | ATP + Coenzyme A + Hexadecanoate (n-C16:0) → AMP + Palmitoyl-CoA (n-C16:0CoA) + Diphosphate | default | 6.2.1.3 | I6I72_RS05385 [I6I72_05385] | -

Genes: I6I72_RS04030, I6I72_RS03790, I6I72_RS05385